ModelSEED biochemistry: compounds

[L-4-(L-arginin-2-N-yl)aspartate](n+1) (cpd43404): reaction: ATP + L-Arginine + [L-4-(L-arginin-2-N-yl)aspartate](n)-L-aspartate <=> ADP + Phosphate + H+ + [L-4-(L-arginin-2-N-yl)aspartate](n+1) (rxn49577)
[L-4-(L-arginin-2-N-yl)aspartate](n-1) (cpd43406): reaction: H2O + [L-4-(L-arginin-2-N-yl)aspartate](n) <=> L-Asp(4-L-Arg) + [L-4-(L-arginin-2-N-yl)aspartate](n-1) (rxn48790)
chondroitin 4',6'-bissulfate (cpd43407): reaction: 3-phosphoadenylylsulfate + Chondroitin 4-sulfate <=> Adenosine 3-5-bisphosphate + H+ + chondroitin 4',6'-bissulfate (rxn53679)
dermatan 4',6'-bissulfate (cpd43408): reaction: 3-phosphoadenylylsulfate + dermatan 4'-sulfate <=> Adenosine 3-5-bisphosphate + H+ + dermatan 4',6'-bissulfate (rxn53680)
[4)-beta-D-GlcA-(1->4)-2-O-Ac-beta-D-GlcA-(1->4)-beta-D-Glc-(1->4)-[3-O-(CH3CH(OH)CH2C(O))-(R)-4,6-CH3(COO(-))C-beta-D-Gal-(1->3)-beta-D-Glc-(1->4)-beta-D-Glc-(1->4)-beta-D-Glc-(1->6)]-2-O-Ac-alpha-DGlc-(1->](n) (cpd43409): reaction: Phosphoenolpyruvate + [4)-beta-D-GlcA-(1->4)-2-O-Ac-beta-D-GlcA-(1->4)-beta-D-Glc-(1->4)-[3-O-(CH3CH(OH)CH2C(O))-(R)-4,6-CH3(COO(-))C-beta-D-Gal-(1->3)-beta-D-Glc-(1->4)-beta-D-Glc-(1->4)-beta-D-Glc-(1->6)]-2-O-Ac-alpha-DGlc-(1->](n) <=> Phosphate + [4)-beta-D-GlcA-(1->4)-2-O-Ac-beta-D-GlcA-(1->4)-beta-D-Glc-(1->4)-[3-O-(CH3CH(OH)CH2C(O))-(R)-4,6-CH3(COO(-))C-beta-D-Gal-(1->3)-(S)-4,6-CH3(COO(-))C-beta-D-Glc-(1->4)-beta-D-Glc-(1->4)-beta-D-Glc-(1->6)]-2-O-Ac-alpha-DGlc-(1->](n) (rxn50050)
[alpha-D-Man-(1->3)-alpha-D-Man-(1->3)-alpha-D-Man-(1->2)-alpha-D-Man-(1->2)](n)-alpha-D-Man-(1->3)-alpha-D-Man-(1->3)-alpha-D-Man-(1->3)-alpha-D-GlcNAc-di-trans,octa-cis-undecaprenyl diphosphate (cpd43410): reaction: 2 GDP-mannose + [alpha-D-Man-(1->3)-alpha-D-Man-(1->3)-alpha-D-Man-(1->2)-alpha-D-Man-(1->2)](n)-alpha-D-Man-(1->3)-alpha-D-Man-(1->3)-alpha-D-Man-(1->3)-alpha-D-GlcNAc-di-trans,octa-cis-undecaprenyl diphosphate <=> 2 GDP + 2 H+ + alpha-D-Man-(1->2)-alpha-D-Man-(1->2)-[alpha-D-Man-(1->3)-alpha-D-Man-(1->3)-alpha-D-Man-(1->2)-alpha-D-Man-(1->2)](n)-alpha-D-Man-(1->3)-alpha-D-Man-(1->3)-alpha-D-Man-(1->3)-alpha-D-GlcNAc-di-trans,octa-cis-undecaprenyl diphosphate (rxn48859)
[alpha-D-Man-(1->3)-alpha-D-Man-(1->3)-alpha-D-Man-(1->2)-alpha-D-Man-(1->2)](n+1)-alpha-D-Man-(1->3)-alpha-D-Man-(1->3)-alpha-D-Man-(1->3)-alpha-D-GlcNAc-di-trans,octa-cis-undecaprenyl diphosphate (cpd43411): reaction: 2 GDP-mannose + alpha-D-Man-(1->2)-alpha-D-Man-(1->2)-[alpha-D-Man-(1->3)-alpha-D-Man-(1->3)-alpha-D-Man-(1->2)-alpha-D-Man-(1->2)](n)-alpha-D-Man-(1->3)-alpha-D-Man-(1->3)-alpha-D-Man-(1->3)-alpha-D-GlcNAc-di-trans,octa-cis-undecaprenyl diphosphate <=> 2 GDP + 2 H+ + [alpha-D-Man-(1->3)-alpha-D-Man-(1->3)-alpha-D-Man-(1->2)-alpha-D-Man-(1->2)](n+1)-alpha-D-Man-(1->3)-alpha-D-Man-(1->3)-alpha-D-Man-(1->3)-alpha-D-GlcNAc-di-trans,octa-cis-undecaprenyl diphosphate (rxn53802)
3-O-([beta-D-GalNAc-(1->4)-beta-D-GlcA-(1->3)](n)-beta-D-GalNAc-(1->4)-beta-D-GlcA-(1->3)-beta-D-Gal-(1->3)-beta-D-Gal-(1->4)-beta-D-Xyl)-L-seryl-[protein] (cpd43413): reaction: UDPglucuronate + 3-O-([beta-D-GalNAc-(1->4)-beta-D-GlcA-(1->3)](n)-beta-D-GalNAc-(1->4)-beta-D-GlcA-(1->3)-beta-D-Gal-(1->3)-beta-D-Gal-(1->4)-beta-D-Xyl)-L-seryl-[protein] <=> UDP + H+ + 3-O-(beta-D-GlcA-(1->3)-[beta-D-GalNAc-(1->4)-beta-D-GlcA-(1->3)](n)-beta-D-GalNAc-(1->4)-beta-D-GlcA-(1->3)-beta-D-Gal-(1->3)-beta-D-Gal-(1->4)-beta-D-Xyl)-L-seryl-[protein] (rxn53805)
4-O-([2-N-acetyl-alpha-D-glucosaminyl-1-D-ribitylphospho](n)-di{[2R]-1-glycerylphospho})-N-acetyl-beta-D-mannosaminyl-(1->4)-N-acetyl-alpha-D-glucosaminyl di-trans,octa-cis-undecaprenyl diphosphate (cpd43414): reaction: UDP-N-acetylglucosamine + 4-O-[(D-ribitylphospho)(n)-di{(2R)-glycerylphospho}]-N-acetyl-beta-D-mannosaminyl-(1->4)-N-acetyl-alpha-D-glucosaminyl di-trans,octa-cis-undecaprenyl diphosphate <=> UDP + H+ + 4-O-([2-N-acetyl-alpha-D-glucosaminyl-1-D-ribitylphospho](n)-di{[2R]-1-glycerylphospho})-N-acetyl-beta-D-mannosaminyl-(1->4)-N-acetyl-alpha-D-glucosaminyl di-trans,octa-cis-undecaprenyl diphosphate (rxn49382)
4-O-([2-N-acetyl-beta-D-glucosaminyl-1-D-ribitylphospho](n)-di{[2R]-1-glycerylphospho})-N-acetyl-beta-D-mannosaminyl-(1->4)-N-acetyl-alpha-D-glucosaminyl di-trans,octa-cis-undecaprenyl diphosphate (cpd43415): reaction: UDP-N-acetylglucosamine + 4-O-[(D-ribitylphospho)(n)-di{(2R)-glycerylphospho}]-N-acetyl-beta-D-mannosaminyl-(1->4)-N-acetyl-alpha-D-glucosaminyl di-trans,octa-cis-undecaprenyl diphosphate <=> UDP + H+ + 4-O-([2-N-acetyl-beta-D-glucosaminyl-1-D-ribitylphospho](n)-di{[2R]-1-glycerylphospho})-N-acetyl-beta-D-mannosaminyl-(1->4)-N-acetyl-alpha-D-glucosaminyl di-trans,octa-cis-undecaprenyl diphosphate (rxn53943)
4-O-[(2-beta-D-glucosyl-D-ribitylphospho)(n)-D-ribitylphospho-(2R)-glycerylphospho]-N-acetyl-beta-D-mannosaminyl-(1->4)-N-acetyl-alpha-D-glucosaminyl di-trans,octa-cis-undecaprenyl diphosphate (cpd43416): reaction: UDP-glucose + 4-O-[(D-ribitylphospho)(n)-D-ribitylphospho-(2R)-glycerylphospho]-N-acetyl-beta-D-mannosaminyl-(1->4)-N-acetyl-alpha-D-glucosaminyl di-trans,octa-cis-undecaprenyl diphosphate <=> UDP + H+ + 4-O-[(2-beta-D-glucosyl-D-ribitylphospho)(n)-D-ribitylphospho-(2R)-glycerylphospho]-N-acetyl-beta-D-mannosaminyl-(1->4)-N-acetyl-alpha-D-glucosaminyl di-trans,octa-cis-undecaprenyl diphosphate (rxn48596)
alpha-D-galacturonosyl-[(1->2)-alpha-L-rhamnosyl-(1->4)-alpha-D-galacturonosyl](n) (cpd43417): reaction: UDP-L-rhamnose + alpha-D-galacturonosyl-[(1->2)-alpha-L-rhamnosyl-(1->4)-alpha-D-galacturonosyl](n) <=> UDP + H+ + [(1->2)-alpha-L-rhamnosyl-(1->4)-alpha-D-galacturonosyl](n+1) (rxn53957)
[(1->2)-alpha-L-rhamnosyl-(1->4)-alpha-D-galacturonosyl](n+1) (cpd43418): reaction: UDP-L-rhamnose + alpha-D-galacturonosyl-[(1->2)-alpha-L-rhamnosyl-(1->4)-alpha-D-galacturonosyl](n) <=> UDP + H+ + [(1->2)-alpha-L-rhamnosyl-(1->4)-alpha-D-galacturonosyl](n+1) (rxn53957)
3-O-{[(1->4)-beta-D-GlcA-(1->4)-alpha-D-GlcNAc](n+1)-(1->4)-beta-D-GlcA-(1->3)-beta-D-Gal-(1->3)-beta-D-Gal-(1->4)-beta-D-Xyl}-L-seryl-[protein] (cpd43419): reaction: UDPglucuronate + 3-O-{alpha-D-GlcNAc-[(1->4)-beta-D-GlcA-(1->4)-alpha-D-GlcNAc](n)-(1->4)-beta-D-GlcA-(1->3)-beta-D-Gal-(1->3)-beta-D-Gal-(1->4)-beta-D-Xyl}-L-seryl-[protein] <=> UDP + H+ + 3-O-{[(1->4)-beta-D-GlcA-(1->4)-alpha-D-GlcNAc](n+1)-(1->4)-beta-D-GlcA-(1->3)-beta-D-Gal-(1->3)-beta-D-Gal-(1->4)-beta-D-Xyl}-L-seryl-[protein] (rxn49376)
10-formyltetrahydrofolyl-(gamma-L-Glu)(n+1) (cpd43420): reaction: ATP + L-Glutamate + 10-formyltetrahydrofolyl-(gamma-L-Glu)(n) <=> ADP + Phosphate + H+ + 10-formyltetrahydrofolyl-(gamma-L-Glu)(n+1) (rxn53219)
3-O-([beta-D-GalNAc-(1->4)-beta-D-GlcA-(1->3)](n+1)-beta-D-GalNAc-(1->4)-beta-D-GlcA-(1->3)-beta-D-Gal-(1->3)-beta-D-Gal-(1->4)-beta-D-Xyl)-L-seryl-[protein] (cpd43421): reaction: UDP-GalNAc + 3-O-(beta-D-GlcA-(1->3)-[beta-D-GalNAc-(1->4)-beta-D-GlcA-(1->3)](n)-beta-D-GalNAc-(1->4)-beta-D-GlcA-(1->3)-beta-D-Gal-(1->3)-beta-D-Gal-(1->4)-beta-D-Xyl)-L-seryl-[protein] <=> UDP + H+ + 3-O-([beta-D-GalNAc-(1->4)-beta-D-GlcA-(1->3)](n+1)-beta-D-GalNAc-(1->4)-beta-D-GlcA-(1->3)-beta-D-Gal-(1->3)-beta-D-Gal-(1->4)-beta-D-Xyl)-L-seryl-[protein] (rxn53806)
[N-(6-aminohexanoyl)](n-1) (cpd43422): reaction: H2O + [N-(6-aminohexanoyl)](n) <=> Epsilcapramine + [N-(6-aminohexanoyl)](n-1) (rxn49197)
[(2->8)-O(7),N-diacetyl-alpha-D-neuraminosyl](n) (cpd43424): reaction: Acetyl-CoA + [(2->8)-N-acetyl-alpha-D-neuraminosyl](n) <=> CoA + [(2->8)-O(7),N-diacetyl-alpha-D-neuraminosyl](n) (rxn48693)
[(2->8)-N,O(9)-diacetyl-alpha-D-neuraminosyl](n) (cpd43425): reaction: Acetyl-CoA + [(2->8)-N-acetyl-alpha-D-neuraminosyl](n) <=> CoA + [(2->8)-N,O(9)-diacetyl-alpha-D-neuraminosyl](n) (rxn48694)
[(2->6)-alpha-D-glucosyl-(1->4)-N,7-O-diacetyl-alpha-D-neuraminosyl](n) (cpd43427): reaction: Acetyl-CoA + [(2->6)-alpha-D-glucosyl-(1->4)-N-acetyl-alpha-D-neuraminosyl](n) <=> CoA + [(2->6)-alpha-D-glucosyl-(1->4)-N,7-O-diacetyl-alpha-D-neuraminosyl](n) (rxn53980)
[(2->6)-alpha-D-glucosyl-(1->4)-N,O(9)-diacetyl-alpha-D-neuraminosyl](n) (cpd43428): reaction: Acetyl-CoA + [(2->6)-alpha-D-glucosyl-(1->4)-N-acetyl-alpha-D-neuraminosyl](n) <=> CoA + [(2->6)-alpha-D-glucosyl-(1->4)-N,O(9)-diacetyl-alpha-D-neuraminosyl](n) (rxn53981)
an archaeal dolichyl alpha-D-glucosyl phosphate (cpd43430): reaction: UDPglucuronate + an archaeal dolichyl alpha-D-glucosyl phosphate <=> UDP + H+ + an archaeal dolichyl beta-D-glucuronosyl-(1->4)-alpha-D-glucosyl phosphate (rxn54037)
an archaeal dolichyl beta-D-glucuronosyl-(1->4)-alpha-D-glucosyl phosphate (cpd43431): reaction: UDPglucuronate + an archaeal dolichyl alpha-D-glucosyl phosphate <=> UDP + H+ + an archaeal dolichyl beta-D-glucuronosyl-(1->4)-alpha-D-glucosyl phosphate (rxn54037)
[cis-1,4-isoprene](n) (cpd43432): reaction: O2 + [cis-1,4-isoprene](n) <=> (4Z,8Z)-4,8-dimethyl-12-oxotrideca-4,8-dienal + cis-1,4-isoprene(n-3) (rxn53989)
[(3R)-hydroxybutanoate](n+1) (cpd43434): reaction: (R)-3-Hydroxybutanoyl-CoA + [(3R)-hydroxybutanoate](n) <=> CoA + [(3R)-hydroxybutanoate](n+1) (rxn48984)
(cis-prenyl)(n+1)-diphosphate (cpd43435): reaction: Isopentenyldiphosphate + (cis-prenyl)n-diphosphate <=> PPi + (cis-prenyl)(n+1)-diphosphate (rxn49227)
[(3R)-hydroxybutanoate](n-1) (cpd43436): reaction: H2O + [(3R)-hydroxybutanoate](n) <=> H+ + (R)-3-Hydroxybutanoate + [(3R)-hydroxybutanoate](n-1) (rxn48673)
[(3R)-hydroxybutanoate](n-2) (cpd43437): reaction: H2O + [(3R)-hydroxybutanoate](n) <=> H+ + (R)-3-((R)-3-Hydroxybutanoyloxy)butanoate + [(3R)-hydroxybutanoate](n-2) (rxn54086)
[(3R)-hydroxybutanoate](n-3) (cpd43438): reaction: H2O + [(3R)-hydroxybutanoate](n) <=> H+ + (3R)-hydroxybutanoate trimer + [(3R)-hydroxybutanoate](n-3) (rxn54087)
[(3R)-hydroxybutanoate](n-4) (cpd43439): reaction: H2O + [(3R)-hydroxybutanoate](n) <=> H+ + (3R)-hydroxybutanoate tetramer + [(3R)-hydroxybutanoate](n-4) (rxn54088)
[(3R)-hydroxybutanoate](n-5) (cpd43440): reaction: H2O + [(3R)-hydroxybutanoate](n) <=> H+ + (3R)-hydroxybutanoate pentamer + [(3R)-hydroxybutanoate](n-5) (rxn54089)
cis-1,4-isoprene(n-3) (cpd43441): reaction: O2 + [cis-1,4-isoprene](n) <=> (4Z,8Z)-4,8-dimethyl-12-oxotrideca-4,8-dienal + cis-1,4-isoprene(n-3) (rxn53989)
[(1->4)-3,6-bisphospho-alpha-D-glucosyl](n) (cpd43443): reaction: H2O + ATP + [(1->4)-6-phospho-alpha-D-glucosyl](n) <=> Phosphate + AMP + 2 H+ + [(1->4)-3,6-bisphospho-alpha-D-glucosyl](n) (rxn48607)
N-sulfo-alpha-D-glucosaminyl-[heparan sulfate](n) (cpd43444): reaction: 3-phosphoadenylylsulfate + alpha-D-glucosaminyl-[heparan sulfate](n) <=> Adenosine 3-5-bisphosphate + 2 H+ + N-sulfo-alpha-D-glucosaminyl-[heparan sulfate](n) (rxn49445)
[1,4-alpha-D-glucosyl](n)-L-tyrosyl-[glycogenin] (cpd43445): reaction: UDP-glucose + [1,4-alpha-D-glucosyl](n)-L-tyrosyl-[glycogenin] <=> UDP + H+ + [1,4-alpha-D-glucosyl](n+1)-L-tyrosyl-[glycogenin] (rxn54121)
[1,4-alpha-D-glucosyl](n+1)-L-tyrosyl-[glycogenin] (cpd43446): reaction: UDP-glucose + [1,4-alpha-D-glucosyl](n)-L-tyrosyl-[glycogenin] <=> UDP + H+ + [1,4-alpha-D-glucosyl](n+1)-L-tyrosyl-[glycogenin] (rxn54121)
6-sulfo-alpha-D-glucosaminyl-[heparan sulfate](n) (cpd43447): reaction: 3-phosphoadenylylsulfate + alpha-D-glucosaminyl-[heparan sulfate](n) <=> Adenosine 3-5-bisphosphate + H+ + 6-sulfo-alpha-D-glucosaminyl-[heparan sulfate](n) (rxn54129)
(2,5-ethylene furandicarboxylate)(n) (cpd43448): reaction: 2 H2O + (2,5-ethylene furandicarboxylate)(n) <=> 2 H+ + 1,2-Ethanediol + 2,5-furan dicarboxylate + (2,5-ethylene furandicarboxylate)(n-1) (rxn51578)
(2,5-ethylene furandicarboxylate)(n-1) (cpd43449): reaction: 2 H2O + (2,5-ethylene furandicarboxylate)(n) <=> 2 H+ + 1,2-Ethanediol + 2,5-furan dicarboxylate + (2,5-ethylene furandicarboxylate)(n-1) (rxn51578)
1-[(1->4)-alpha-D-glucosyl](n-1)-alpha-D-glucose (cpd43450): reaction: Amylose <=> 1-[(1->4)-alpha-D-glucosyl](n-1)-alpha-D-glucose (rxn48847)